Reaction: (2E,4E)-2,4-Dihydroxy-4-[6-(4-hydroxyphenyl)-2,4-dioxodihydro-2H-pyran-3(4H)-ylidene]but-2-enoate + H2O <=> 5-(4-Hydroxyphenyl)-3-oxovalero-delta-lactone + Oxaloacetate
KEGG reaction R13076

## Equation
(2E,4E)-2,4-Dihydroxy-4-[6-(4-hydroxyphenyl)-2,4-dioxodihydro-2H-pyran-3(4H)-ylidene]but-2-enoate + H2O <=> 5-(4-Hydroxyphenyl)-3-oxovalero-delta-lactone + Oxaloacetate

## Compounds
* H2O (C00001, H2O)
* Oxaloacetate (C00036, C4H4O5)
* (2E,4E)-2,4-Dihydroxy-4-[6-(4-hydroxyphenyl)-2,4-dioxodihydro-2H-pyran-3(4H)-ylidene]but-2-enoate (C22569, C15H12O8)
* 5-(4-Hydroxyphenyl)-3-oxovalero-delta-lactone (C22570, C11H10O4)

## Substrate-product pairs
* (2E,4E)-2,4-Dihydroxy-4-[6-(4-hydroxyphenyl)-2,4-dioxodihydro-2H-pyran-3(4H)-ylidene]but-2-enoate / 5-(4-Hydroxyphenyl)-3-oxovalero-delta-lactone (RC03579)

## Pathways
* Degradation of flavonoids (map00946)

## Orthologs
* naringenin degradation protein FdeJ (fdeJ, K26183)

## Comment
* unclear reaction
